Octopine degradation: steps and enzymes across species

Class: Opine metabolism. Curated in 3 organisms.

Members:
- Opine oxidase subunit A (EC 1.-.-.-), 3 proteins
- Opine oxidase subunit B (EC 1.-.-.-), 3 proteins
